Toluene 2,4-Diisocyanate
Cavia porcellus, Comparative Toxicogenomics Database, MeSH D014051

Toluene 2,4-Diisocyanate binds to protein:
- HBA, HBB (PMID 8728499)

Toluene 2,4-Diisocyanate results in increased expression of protein:
- ALB (PMID 10817381)
